Fate of Leydig Cells in Men with Spermatogenic Failure
The Fate of Leydig Cells in Men with Spermatogenic Failure. Daria Adamczewska, et al. Life (Basel). 2022 Apr;12(4):570. PMC9028943, F2

Schematic diagram of regulatory axis of testicular steroidogenesis. Sex steroids (predominantly testosterone) are produced upon central gonadotropin-releasing hormone (GnRH)—luteinizing hormone (LH) stimulation. LH binds to LH receptors on Leydig cells in the testicle and activates the pathway for the synthesis of steroid hormones from cholesterol. Different pathways variants are available after conversion to pregnenolone (Δ4 and Δ5). Normal, adult testicular steroidogenesis in men follows steroidal pathway Δ5, with a little amount of testosterone generated via the Δ4 pathway. Small amount of testosterone and androstendione are converted in the Leydig cells to estrogens by enzyme aromatase (CYP19A1) and to dihydrotestosterone (DHT) by 5α-reductase. Testosterone and estradiol act locally in testicle to regulate its function (e.g., spermatogenesis) or are released to blood circulation. Circulating sex steroids form a negative feedback loop to inhibit the secretion of GnRH and LH.

Candidate Homo sapiens genes, from OCR of the figure and alias matching: CYP17A1, CYP19A1, CYP11A1
